Phenylalanine biosynthesis, chorismate => phenylpyruvate => phenylalanine
KEGG module M00024
Class: Pathway modules > Amino acid metabolism > Aromatic amino acid metabolism

[Reaction steps]
1) Chorismate => Prephenate. Chorismate <=> Prephenate (R01715, EC 5.4.99.5); catalysed by chorismate mutase (K01850), chorismate mutase (tyrA1, K04092), chorismate mutase (pheA1, K04093), chorismate mutase (AROA1, aroA, K04516), chorismate mutase (aroH, K06208), chorismate mutase (pheB, K06209), chorismate mutase / prephenate dehydratase (pheA, K14170), chorismate mutase / prephenate dehydrogenase (tyrA, K14187). Genes: budding yeast ARO7; Arabidopsis CM3, CM1, CM2; E. coli pheA, tyrA.
2) Prephenate => Phenylpyruvate. Prephenate <=> Phenylpyruvate + H2O + CO2 (R01373, EC 4.2.1.51, 4.2.1.91); catalysed by cyclohexadienyl dehydratase (pheC, K01713), prephenate dehydratase (pheA2, K04518), arogenate/prephenate dehydratase (ADT, PDT, K05359), chorismate mutase / prephenate dehydratase (pheA, K14170). Genes: budding yeast PHA2; Arabidopsis ADT6, ADT1, PD1, ADT2, ADT4, ADT5; E. coli pheA.
3) Phenylpyruvate => L-Phenylalanine. L-Phenylalanine + 2-Oxoglutarate <=> Phenylpyruvate + L-Glutamate (R00694, EC 2.6.1.1, 2.6.1.5, 2.6.1.57); catalysed by aromatic-amino-acid transaminase (tyrB, K00832), aromatic amino acid aminotransferase I / 2-aminoadipate transaminase (ARO8, K00838). Genes: budding yeast ARO8; E. coli tyrB.

[Required orthologs, block by block]
1) [chorismate mutase (K01850) or chorismate mutase (tyrA1, K04092) or chorismate mutase / prephenate dehydrogenase (tyrA, K14187) or chorismate mutase (pheA1, K04093) or chorismate mutase (AROA1, aroA, K04516) or chorismate mutase (aroH, K06208) or chorismate mutase (pheB, K06209)], then [[cyclohexadienyl dehydratase (pheC, K01713) or prephenate dehydratase (pheA2, K04518) or arogenate/prephenate dehydratase (ADT, PDT, K05359)] or chorismate mutase / prephenate dehydratase (pheA, K14170)]
2) aromatic-amino-acid transaminase (tyrB, K00832) or aromatic amino acid aminotransferase I / 2-aminoadipate transaminase (ARO8, K00838)

[Logical definition]
((K01850,K04092,K14187,K04093,K04516,K06208,K06209) (K01713,K04518,K05359),K14170) (K00832,K00838)

[Organisms with the complete set]
- 2360 genomes: Bacteria 2231, Fungi 128, Plants 1
- Including Saccharomyces cerevisiae (budding yeast), Escherichia coli K-12 MG1655

[Pathways]
- Phenylalanine, tyrosine and tryptophan biosynthesis (map00400)
- Metabolic pathways (map01100)
- Biosynthesis of secondary metabolites (map01110)
- Biosynthesis of amino acids (map01230)
